PCH2 (SGD:S000000390)
Organism: Saccharomyces cerevisiae S288C
Type: Gene Ontology causal activity model

Annotated activities:
- PCH2 has ATP hydrolysis activity [PMID 24367111]
- PCH2 acts in reciprocal meiotic recombination [PMID 18305165]
- PCH2 acts in meiotic DNA double-strand break formation [PMID 22745819]
- PCH2 acts in meiotic recombination checkpoint signaling [PMID 22072981]
Other statements:
- PCH2 (located in nucleolus) [PMID 11029058]